CHMP4A: pathway-derived functional interactions
Reactome functional interaction network. Organism: Homo sapiens.

- CHMP4A acts on [activation, same complex, shared input] RPS27A, UBA52, UBB, UBC.
- CHMP4A acts on [activation] ARL13B, CETN1, CFTR, GABARAP, GABARAPL1, GABARAPL2, HBB, HDAC6, HSPA8, IFT88, MAP1LC3A, MAP1LC3B, MAP1LC3C, PARK7, PCNT, PLIN2, PLIN3, PPIA, RNASE1.
- CHMP4A is acted on by [catalysis, same complex, same reaction, shared input] VPS4A.
- CHMP4A is acted on by [catalysis, same complex, shared input] CHMP5, VPS4B, VTA1.
- CHMP4A is functionally linked, without direction, to [same complex, same reaction, shared input] MVB12A, MVB12B, TSG101, UBAP1, VPS28, VPS37A, VPS37B, VPS37C, VPS37D.
- CHMP4A is functionally linked, without direction, to [same complex, same reaction] CHMP1A.
- CHMP4A is functionally linked, without direction, to [same complex, shared input] CC2D1B, CHMP2A, CHMP2B, CHMP3, CHMP6, CHMP7, IST1, LEMD2, NEDD4L, PDCD6IP, SNF8, SPAST, VPS25, VPS36.
- CHMP4A is functionally linked, without direction, to [same reaction] BECN1, GSDMD, PIK3C3, PIK3R4, UVRAG.
- CHMP4A is functionally linked, without direction, to [shared input] CHMP4B, CHMP4C.